Reaction: S-adenosyl-L-methionine:8-demethyl-8-(2,3,4-tri-O-methyl-alpha-L-rhamnosyl)tetracenomycin-C O-methyltransferase
KEGG reaction R10959

Equation:
S-Adenosyl-L-methionine + 8-Demethyl-8-(2,3,4-tri-O-methyl-alpha-L-rhamnosyl)tetracenomycin C <=> S-Adenosyl-L-homocysteine + Elloramycin A

Compounds:
* S-Adenosyl-L-methionine (C00019, C15H22N6O5S)
* S-Adenosyl-L-homocysteine (C00021, C14H20N6O5S)
* Elloramycin A (C12381, C32H36O15)
* 8-Demethyl-8-(2,3,4-tri-O-methyl-alpha-L-rhamnosyl)tetracenomycin C (C20977, C31H34O15)

Substrate-product pairs:
* S-Adenosyl-L-methionine / S-Adenosyl-L-homocysteine (RC00003)
* Elloramycin A / 8-Demethyl-8-(2,3,4-tri-O-methyl-alpha-L-rhamnosyl)tetracenomycin C (RC01324)

Pathways:
* Biosynthesis of type II polyketide products (map01057)
* Metabolic pathways (map01100)
* Biosynthesis of secondary metabolites (map01110)

Modules:
* Elloramycin biosynthesis, 8-demethyltetracenomycin C => elloramycin A (M00784)

Enzymes:
* (EC 2.1.1.-)

Orthologs:
* 8-demethyl-8-(2,3,4-trimethoxy-alpha-L-rhamnosyl)tetracenomycin-C O-methyltransferase (elmD, K19570)
